Compound: IMP
KEGG compound C00130
Also called: Inosinic acid; Inosine monophosphate; Inosine 5'-monophosphate; Inosine 5'-phosphate; 5'-Inosinate; 5'-Inosinic acid; 5'-Inosine monophosphate; 5'-IMP

## Properties
* Formula: C10H13N4O8P
* Exact mass: 348.0471
* Mol weight: 348.21

## Reactions
* AMP + H2O <=> IMP + Ammonia (R00181, EC 3.5.4.17, 3.5.4.6)
* ITP + H2O <=> IMP + Diphosphate (R00720, EC 3.6.1.66, 3.6.1.8)
* IDP + H2O <=> IMP + Orthophosphate (R00961, EC 3.6.1.5, 3.6.1.6)
* IMP + H2O <=> Inosine + Orthophosphate (R01126, EC 3.1.3.5, 3.1.3.99)
* IMP + H2O <=> 1-(5'-Phosphoribosyl)-5-formamido-4-imidazolecarboxamide (R01127, EC 3.5.4.10)
* IMP + H2O <=> Hypoxanthine + D-Ribose 5-phosphate (R01128, EC 3.2.2.12)
* IMP + NAD+ + H2O <=> Xanthosine 5'-phosphate + NADH + H+ (R01130, EC 1.1.1.205)
* ATP + Inosine <=> ADP + IMP (R01131, EC 2.7.1.73)
* IMP + Diphosphate <=> Hypoxanthine + 5-Phospho-alpha-D-ribose 1-diphosphate (R01132, EC 2.4.2.8)
* IMP + Ammonia + NADP+ <=> GMP + NADPH + H+ (R01134, EC 1.7.1.7)
* GTP + IMP + L-Aspartate <=> GDP + Orthophosphate + N6-(1,2-Dicarboxyethyl)-AMP (R01135, EC 6.3.4.4)
* 5'-Butyrylphosphoinosine + H2O <=> IMP + Butanoic acid (R01690, EC 3.6.1.20)

## Pathways
* Purine metabolism (map00230)
* Biosynthesis of plant secondary metabolites (map01060)
* Biosynthesis of alkaloids derived from histidine and purine (map01065)
* Biosynthesis of plant hormones (map01070)
* Metabolic pathways (map01100)
* Biosynthesis of secondary metabolites (map01110)
* Nucleotide metabolism (map01232)
* Biosynthesis of cofactors (map01240)
* Antifolate resistance (map01523)
* Taste transduction (map04742)

## Modules
* De novo purine biosynthesis, PRPP + glutamine => IMP (M00048)
* Adenine ribonucleotide biosynthesis, IMP => ADP,ATP (M00049)
* Guanine ribonucleotide biosynthesis, IMP => GDP,GTP (M00050)
* Adenine ribonucleotide degradation, AMP => Urate (M00958)

## Networks
* Purine salvage pathway (nt06027)

## Classification
* Glycosides > N-glycosides

## Cross-references
* CAS: 131-99-7
* PubChem: 3430
* ChEBI: 17202
* KNApSAcK: C00007224
* PDB-CCD: IMP[PDBj]
* J-GLOBAL: J9.493E
